NRTN
Organism: Homo sapiens
Identifier: Q99748
Protein name: Neurturin

Regulation collected from pathway and interaction resources:
- RET (Proto-oncogene tyrosine-protein kinase receptor Ret) acts on NRTN [HINT, HPMR, HPRD, PhosphoPoint; PMID 31535977, 9182803, 9192898]

Intercellular roles and location: extracellular, intracellular, ligand, secreted